# HAP5 regulon

Organism: Candida glabrata CBS138
Source: YEASTRACT+
Targets: 159 genes: 131 with DNA binding evidence, 89 with expression evidence, 61 with both
Sign: positive means that the factor raises the gene's expression

ChIP (direct evidence; PMID 28615656). Strain CBS138. Condition: YPD. Genes bound (1):
GRX4

ChIP (direct evidence; PMID 28615656). Strain CBS138. Condition: Iron excess (2mM FeSO4 for 30 min). Genes bound (1):
GRX4

ChIP (direct evidence; PMID 28615656). Strain CBS138. Condition: Iron starvation (0.5 mM BPS for 30 min). Genes bound (1):
GRX4

ChIP-seq (direct evidence; PMID 28615656). Strain CBS138. Condition: YPD. Genes bound (131):
ACO1, ARG1, ARO10, ASN2, ATP1, ATP16, ATP2, ATP7, BMH1(A), CAGL0A00154g, CAGL0A01045g, CAGL0A01067g, CAGL0A01111g, CAGL0A02277g, CAGL0A03036g, SMF3, CAGL0A04697g, CAGL0B00440g, CAGL0B01875g, CAGL0B02409g, CAGL0B02431g, CAGL0B03949g, IDP2, CAGL0C00253g, CAGL0C00385g,
CCC1, CAGL0C01325g, CAGL0C01793g, CAGL0C02541g, CAGL0C02623g, SDH2, CAGL0D00176g, SNF7, CAGL0D01958g, CAGL0D03388g, CAGL0D05192g, CAGL0E00231g, KGD2, CAGL0E04356g, CAGL0E05676g, CAGL0E06380g, CAGL0E06424g, FET4, CAGL0F02893g, CAGL0F02915g, CAGL0F03707g, CAGL0F04213g, CAGL0F04565g, CAGL0F04807g, CAGL0F04829g,
CAGL0F05115g, SDH4, CAGL0F06919g, CAGL0F09031g, CAGL0F09053g, CAGL0G00396g, CAGL0G00418g, CAGL0G03905g, CAGL0G08041g, GRX4, KGD1, CAGL0G09251g, CAGL0G09273g, CAGL0G10131g, CAGL0G10153g, CAGL0H01397g, CAGL0H02491g, CIT1, CAGL0H04191g, CAGL0H04213g, CAGL0H05489g, CAGL0H06699g, CAGL0H09328g, CAGL0I00572g, CAGL0I02574g,
ATP3, CKA1, CAGL0I06270g, CAGL0I06402g, CAGL0I07969g, CAGL0I08591g, CAGL0I10725g, CAGL0I10747g, SDH1, CAGL0J01699g, CAGL0J03124g, CAGL0J04026g, CAGL0J04048g, CAGL0J04268g, CAGL0J06204g, CAGL0J06380g, CAGL0J09680g, CAGL0J09900g, CAGL0J09922g, CAGL0K02409g, CAGL0K05775g, CAGL0K10362g, CAGL0K12100g, CAGL0K12518g, CAGL0L00157g,
BCR1, CAGL0L01793g, CAGL0L04268g, CAGL0L06160g, CAGL0L09911g, CAGL0M09295g, CAGL0M13277g, CAGL0M13321g, COX12, COX6, CTA1, CYC1, CYT1, DIP5, EPA20, ERG11, GLT1, GRX7, HSP31, IDP1, IRC15, KRE9, MDH1, OYE2, PYC1,
RIP1, RPM2, SSR1, STB5, YPS9, CAGL0E00110g

RT-PCR - wt vs TF mutant (indirect evidence; PMID 21931845). Strain CBS138. Condition: Control. Genes positively regulated (1):
CYB2

RT-PCR - wt vs TF mutant (indirect evidence; PMID 28615656). Strain CBS138. Condition: YPD. Genes positively regulated (2):
ATP2, COX12

RT-PCR - wt vs TF mutant (indirect evidence; PMID 28615656). Strain CBS138. Condition: Iron excess (2mM FeSO4 for 30 min). Genes positively regulated (3):
ATP2, GRX4, COX12

RT-PCR - wt vs TF mutant (indirect evidence; PMID 28615656). Strain CBS138. Condition: YPG growth. Genes positively regulated (2):
ATP2, COX12

Microarray analysis - wt vs TF mutant (indirect evidence; PMID 28615656). Strain CBS138. Condition: Iron starvation (0.5 mM BPS for 30 min). Genes negatively regulated (1):
GRX4

Microarray analysis - wt vs TF mutant (indirect evidence; PMID 34900750). Strain HTL. Condition: CSM  Medium + 2mM iron sulfate, 1h. Genes negatively regulated (5):
CAGL0E01705g, CAGL0I01320g, CAGL0J07128g, CAGL0J11682g, CAGL0K07315g

Microarray analysis - wt vs TF mutant (indirect evidence; PMID 34900750). Strain HTL. Condition: YPGly , 1h. Genes negatively regulated (4):
MDM34, CAGL0J07128g, CYB2, SUN4

Microarray analysis - wt vs TF mutant (indirect evidence; PMID 34900751). Strain HTL. Condition: YPGly , 1h. Genes positively regulated (1):
GRX4

Microarray analysis - wt vs TF mutant (indirect evidence; PMID 34900751). Strain HTL. Condition: YPGly , 1h. Genes negatively regulated (1):
CAGL0J09680g

Microarray analysis - wt vs TF mutant (indirect evidence; PMID 34900752). Strain HTL. Condition: YPGly , 1h. Genes negatively regulated (1):
CCC1

Microarray analysis - wt vs TF mutant (indirect evidence; PMID 34900752). Strain HTL. Condition: YPGly , 1h. Genes positively regulated (1):
ISA1

Microarray analysis - wt vs TF mutant (indirect evidence; PMID 34900753). Strain HTL. Condition: YPGly , 1h. Genes positively regulated (1):
CAGL0E05676g

Microarray analysis - wt vs TF mutant (indirect evidence; PMID 34900753). Strain HTL. Condition: YPGly , 1h. Genes negatively regulated (1):
GLT1

Microarray analysis - wt vs TF mutant (indirect evidence; PMID 34900754). Strain HTL. Condition: YPGly , 1h. Genes positively regulated (1):
CAGL0G08041g

Microarray analysis - wt vs TF mutant (indirect evidence; PMID 28615656). Strain CBS138. Condition: YPD. Genes positively regulated (40):
ACO1, ATP1, ATP16, ATP2, ATP7, CAGL0A01111g, CAGL0A03036g, CAGL0B01875g, CAGL0C01325g, CAGL0C02623g, SDH2, CAGL0D01958g, CAGL0D05192g, KGD2, CAGL0E04356g, CAGL0F04213g, CAGL0F04565g, KGD1, CAGL0G10131g, CAGL0G10153g, CAGL0H01397g, CAGL0H02491g, CIT1, CAGL0H05489g, CAGL0H09328g,
CAGL0I00572g, ATP3, CAGL0I06270g, CAGL0I07969g, SDH1, CAGL0J09900g, CAGL0K02409g, CAGL0L06160g, COX12, COX6, CYC1, CYT1, IDP1, MDH1, RIP1

Microarray analysis - wt vs TF mutant (indirect evidence; PMID 28615656). Strain CBS138. Condition: Iron excess (2mM FeSO4 for 30 min). Genes positively regulated (46):
ACO1, ATP1, ATP16, ATP2, ATP7, CAGL0A01111g, CAGL0A03036g, CAGL0B00440g, CAGL0B01875g, CCC1, CAGL0C01325g, CAGL0C02623g, SDH2, CAGL0D01958g, CAGL0D05192g, KGD2, ISA1, CAGL0E04356g, CAGL0E05676g, CAGL0F04565g, CAGL0G08041g, GRX4, KGD1, CAGL0G10131g, CAGL0G10153g,
CAGL0H01397g, CAGL0H02491g, CAGL0H05489g, CAGL0H09328g, CAGL0I00572g, ATP3, CAGL0I06270g, CAGL0I07969g, SDH1, CAGL0J09680g, CAGL0J09900g, CAGL0K02409g, CAGL0L06160g, COX12, COX6, CYC1, CYT1, GLT1, IDP1, MDH1, RIP1

Microarray analysis - wt vs TF mutant (indirect evidence; PMID 28615656). Strain CBS138. Condition: Iron starvation (0.5 mM BPS for 30 min). Genes positively regulated (35):
ACO1, ATP1, ATP16, ATP2, ATP7, CAGL0A01111g, CAGL0A03036g, CAGL0B00440g, CAGL0B01875g, CAGL0C01325g, CAGL0C02623g, SDH2, KGD2, CAGL0F04213g, CAGL0F04565g, KGD1, CAGL0G10131g, CAGL0G10153g, CAGL0H01397g, CAGL0H02491g, CIT1, CAGL0H05489g, CAGL0H09328g, CAGL0I00572g, ATP3,
CAGL0I06270g, CAGL0I07969g, CAGL0K02409g, CAGL0L06160g, COX12, COX6, CYT1, IDP1, MDH1, RIP1

Microarray analysis - wt vs TF mutant (indirect evidence; PMID 34900750). Strain HTL. Condition: CSM  Medium + 2mM iron sulfate, 1h. Genes positively regulated (81):
ACO1, ATP1, ATP16, ATP2, ATP7, CAGL0A01045g, CAGL0A01111g, CAGL0A03036g, CAGL0A04697g, CAGL0B00396g, CAGL0B01875g, CAGL0B02431g, IDP2, CCC1, CAGL0C01325g, CAGL0C01793g, CAGL0C02623g, SDH2, CAGL0D01958g, CAGL0D05192g, KGD2, ISA1, CAGL0E05676g, CAGL0E06424g, CAGL0F00231g,
CAGL0F04213g, CAGL0F04565g, CAGL0F04807g, SDH4, IDH1, CAGL0G07711g, CAGL0G07799g, CAGL0G08041g, GRX4, CAGL0G08195g, KGD1, CAGL0G10131g, CAGL0G10153g, CAGL0H01397g, CAGL0H02491g, CIT1, CAGL0H05489g, CAGL0H06699g, CAGL0H07023g, CAGL0H09328g, CAGL0I00572g, CAGL0I02178g, ATP3, CAGL0I06270g, MDM34,
IDH2, CAGL0I07969g, CAGL0I09262g, SDH1, CAGL0J01699g, ICL1, CAGL0J06204g, CAGL0J06380g, CAGL0J09680g, CAGL0J09900g, CAGL0K02409g, CAGL0K02893g, CAGL0K05093g, CAGL0K07876g, CAGL0K10516g, CAGL0K12056g, CAGL0L05280g, CAGL0L06160g, CAGL0L06204g, CAGL0M10549g, COX12, COX6, CYB2, CYC1, CYT1,
GLT1, IRC15, MDH1, RIP1, RPM2, SUN4

Microarray analysis - wt vs TF mutant (indirect evidence; PMID 34900750). Strain HTL. Condition: YPGly , 1h. Genes positively regulated (75):
ACO1, ATP1, ATP16, ATP2, ATP7, CAGL0A01045g, CAGL0A01111g, CAGL0A03036g, CAGL0A04697g, CAGL0B00396g, CAGL0B01875g, CAGL0B02431g, IDP2, CAGL0C01325g, CAGL0C01793g, CAGL0C02623g, SDH2, CAGL0D01958g, CAGL0D05192g, KGD2, CAGL0E01705g, CAGL0E06424g, CAGL0F00231g, CAGL0F04213g, CAGL0F04565g,
CAGL0F04807g, SDH4, IDH1, CAGL0G07711g, CAGL0G07799g, CAGL0G08195g, KGD1, CAGL0G10131g, CAGL0G10153g, CAGL0H01397g, CAGL0H02491g, CIT1, CAGL0H05489g, CAGL0H06699g, CAGL0H07023g, CAGL0H09328g, CAGL0I00572g, CAGL0I01320g, CAGL0I02178g, ATP3, CAGL0I06270g, IDH2, CAGL0I07969g, CAGL0I09262g, SDH1,
CAGL0J01699g, ICL1, CAGL0J06204g, CAGL0J06380g, CAGL0J09900g, CAGL0J11682g, CAGL0K02409g, CAGL0K02893g, CAGL0K05093g, CAGL0K07315g, CAGL0K07876g, CAGL0K10516g, CAGL0K12056g, CAGL0L05280g, CAGL0L06160g, CAGL0L06204g, CAGL0M10549g, COX12, COX6, CYC1, CYT1, IRC15, MDH1, RIP1, RPM2

Systematic name: CAGL0K09900g
